Organism: Homo sapiens
Type: enzyme
Location: Cell membrane; Multi-pass membrane protein
General function: Involved in G-protein coupled receptor protein signaling pathway
Specific function: Receptor for ADP and ATP coupled to G-proteins that inhibit the adenylyl cyclase second messenger system. Not activated by UDP and UTP. Involved in platelets aggregation
Domains: 7tm_1 (PF00001)

## Associated metabolites
ADP; Clopidogrel; 7-Hydroxyticlopidine (PMID 11454254, 15816504, 15955565, 17110146, 11752352); Treprostinil (PMID 17139284, 17016423); 2-Oxoclopidogrel (PMID 14668029, 15199474, 15269827, 15291969, 15308557, 11752352, 19463375, 16835302, 12615691); R-95913 (PMID 18485086); Ticagrelor

## Pathways
Clopidogrel Action Pathway (SMP00260); Clopidogrel Metabolism Pathway (SMP00610); Ticlopidine Action Pathway (SMP00261); Ticlopidine Metabolism Pathway (SMP00611)

## Gene Ontology
Component: integral to membrane; intrinsic to membrane; membrane part; cell part
Function: purinergic nucleotide receptor activity, g-protein coupled; g-protein coupled receptor activity; nucleotide receptor activity, g-protein coupled; transmembrane receptor activity; receptor activity; signal transducer activity; molecular transducer activity
Process: g-protein coupled receptor protein signaling pathway; cell surface receptor linked signaling pathway; signaling pathway; signaling

## References
PMID 15489334, PMID 11196645, PMID 11104774, PMID 11502873, PMID 12044878, PMID 12578987

Protein: P2Y purinoceptor 12 (gene P2RY12, UniProt Q9H244, HMDBP02244, locus 3q24-q25); also called ADP-glucose receptor, ADPG-R, P2T(AC), P2Y(AC), P2Y(ADP), P2Y(cyc), P2Y12, P2Y12 platelet ADP receptor, SP1999